Pyruvic Acid
Ovis aries, Comparative Toxicogenomics Database, MeSH D019289

Interactions in context:
- Pyruvic Acid inhibits the reaction [Peroxynitrous Acid results in decreased activity of PRNP protein] (PMID 14713301)
